Organisms with evidence: Arabidopsis thaliana
Source: MetaCyc

Steps:
1. castasterone + oxygen + a reduced [NADPH-hemoprotein reductase] => 26-hydroxycastasterone + H2O + an oxidized [NADPH-hemoprotein reductase] (EC 1.14.14.-)
   enzyme: castasterone C-26 hydroxylase, gene not recorded
   enzyme: castasterone C-26 hydroxylase [Arabidopsis thaliana], encoded by CYP734A1
2. brassinolide + oxygen + a reduced unknown electron carrier => 26-hydroxybrassinolide + H2O + an oxidized unknown electron carrier
   enzyme: brassinolide C-26 hydroxylase, gene not recorded
   enzyme: brassinolide C-26 hydroxylase [Arabidopsis thaliana], encoded by CYP734A1
3. UDP-α-D-glucose + castasterone => castasterone-23-O-glucoside + UDP + H+ (EC 2.4.1.M78)
   enzyme: castasterone 23-O-glucosyltransferase [Arabidopsis thaliana], encoded by UGT73C5 (At2g36800)
4. UDP-α-D-glucose + brassinolide => brassinolide-23-O-glucoside + UDP + H+ (EC 2.4.1.M78)
   enzyme: brassinolide 23-O-glucosyltransferase [Arabidopsis thaliana], encoded by UGT73C5 (At2g36800)
5. 3'-phosphoadenylyl-sulfate + brassinolide => adenosine 3',5'-bisphosphate + brassinolide 22-O-sulfate + H+ (EC 2.8.2.M2)
   enzyme: brassinolide sulfotransferase [Arabidopsis thaliana], encoded by SOT10 (At2g14920)
6. 3'-phosphoadenylyl-sulfate + castasterone => adenosine 3',5'-bisphosphate + castasterone 22-O-sulfate + H+ (EC 2.8.2.M2)
   enzyme: castasterone sulfotransferase [Arabidopsis thaliana], encoded by SOT10 (At2g14920)

Genes (3): CYP734A1, UGT73C5, SOT10

This is the pathway brassinosteroids inactivation

Identifier: PWY-6546
Pathway class: Metabolite Inactivation; Metabolic Clusters; Plant Hormone Degradation
Linked pathways: brassinolide -> brassinolide biosynthesis II -> brassinolide biosynthesis I; castasterone -> brassinolide biosynthesis II -> brassinolide biosynthesis I
Expected taxonomic range: Viridiplantae
